Data on one enzyme class from the literature (BRENDA)
Reaction: dCTP + 2 H2O = dUMP + diphosphate + NH3

Natural substrates and products:
- dCTP + H2O -> dUMP + diphosphate + NH3; Methanocaldococcus jannaschii, Halalkalibacterium halodurans, Halalkalibacterium halodurans C-125 [Li 2003, Siggaard 2009, Oehlenschlaeger 2015]
- dCTP + H2O -> dUMP + diphosphate + NH3 (first step in conversion of dCTP to dTTP); Methanocaldococcus jannaschii [Huffman 2003]

Substrates and products:
- enzyme has also dUTP diphosphatase activity, dCTP deamination and dUTP diphosphatase activities occur independently at the same active site; Methanocaldococcus jannaschii [Li 2003, Huffman 2003]
- no substrates: dCMP, CTP, CDP, CMP, cytosine, deoxycytidine, ATP, dTTP, UTP and GTP; Methanocaldococcus jannaschii [Li 2003]
- dCTP + H2O -> dUMP + diphosphate + NH3; Methanocaldococcus jannaschii [Huffman 2003]

Metals and ions:
- requirement for divalent cation; Methanocaldococcus jannaschii [Li 2003]
- the enzyme is not exploiting an enzyme-bound metal ion such as zinc or iron for nucleophile generation; Methanocaldococcus jannaschii [Johansson 2003]
- Mg2+ (dependent on, optimal concentration: 2-5 mM); Methanocaldococcus jannaschii [Li 2003]
- NaCl (maximum activity at 0.15 or 2 M); Methanocaldococcus jannaschii [Li 2003]

Inhibitors (-):
- alpha,beta-imido-dUTP; Methanocaldococcus jannaschii [Siggaard 2009]
- dTTP; Methanocaldococcus jannaschii, Halalkalibacterium halodurans [Siggaard 2009, Oehlenschlaeger 2015]
- dTTP (42% inhibition at 1 mM); Methanocaldococcus jannaschii [Li 2003]
- dUTP (80% inhibition at 1 mM); Methanocaldococcus jannaschii [Li 2003]
- phosphate; Escherichia coli [Johansson 2005]

KM:
- 17.6 mM for dCTP (60°C, pH 7.5); Methanocaldococcus jannaschii [Li 2003]

Specific activity:
- 10.5 µmol/min/mg; Methanocaldococcus jannaschii [Li 2003]

Function:
- metabolism (the bifunctional dCTP deaminase-dUTPase coordinates the deamination and triphosphate cleavage reactions); Methanocaldococcus jannaschii [Siggaard 2009]

Variants:
- E138A (inactive, selenomethionine-substituted); Escherichia coli [Johansson 2005]
- E138Q (inactive); Escherichia coli [Johansson 2005]
- E145A (the mutant enzyme is defect in the deaminase reaction); Methanocaldococcus jannaschii [Siggaard 2009]
- E145Q (no deaminase activity); Methanocaldococcus jannaschii [Li 2003]
- E145Q (the mutant enzyme is defect in the deaminase reaction); Methanocaldococcus jannaschii [Siggaard 2009]
- R115A (inactive); Escherichia coli [Johansson 2005]

Subunits:
- hexamer (two trimers can assemble into a hexamer by stacking on top of each other); Methanocaldococcus jannaschii [Huffman 2003]
- homotrimer (the subunits are composed of a central distorted beta.barrel surrounded by two beta-sheets and four helices); Methanocaldococcus jannaschii [Johansson 2003]
- homotrimer (x-ray crystallography); Halalkalibacterium halodurans [Oehlenschlaeger 2015]
- trimer (two trimers can assemble into a hexamer by stacking on top of each other); Methanocaldococcus jannaschii [Huffman 2003]

Molecular weight:
- 20000 Da (SDS-PAGE); Escherichia coli [Johansson 2005]
- 77900 Da (enzyme with addition of six histidines at the N-terminus, gel filtration); Methanocaldococcus jannaschii [Huffman 2003]

pH optimum:
- 7.5; Methanocaldococcus jannaschii [Li 2003]

pH range:
- 6-9 (50% activity at pH 6 and pH 9); Methanocaldococcus jannaschii [Li 2003]

Thermal stability:
- 90 °C (thermostable, loss of 30% activity after 10 min); Methanocaldococcus jannaschii [Li 2003]

Crystal structure:
- apo form complexed with dCTP and dUTP, hanging drop vapor diffusion method; Methanocaldococcus jannaschii [Huffman 2003]
- hanging drop vapor diffusion technique, the crystal structure is determined to 1.88 A resolution; Methanocaldococcus jannaschii [Johansson 2003]
- in complex with dCTP and Mg2+; Escherichia coli [Johansson 2005]
- in complex with dTTP, hanging drop vapor diffusion method, using 200 mM lithium citrate and 20% (w/v) polyethylene glycol 4000; Halalkalibacterium halodurans [Oehlenschlaeger 2015]
- mutant enzyme E145A in complex with the substrate analogue alpha,beta-imido-dUTP and mutant enzyme E145Q in complex with diphosphate, hanging drop vapor diffusion method, using 0.2 M potassium citrate (E135Q) or 0.2 M potassium hydrogen phosphate (E145A) and 20% (w/v) PEG3350; Methanocaldococcus jannaschii [Siggaard 2009]

Cloning:
- expressed in Escherichia coli BL21(DE3) cells; Halalkalibacterium halodurans [Oehlenschlaeger 2015]

Purification:
- ammonium sulfate precipitation 60%, DEAE 52, pH 6.8; Escherichia coli [Johansson 2005]
- ammonium sulfate precipitation and DE-52 anion-exchange column chromatography; Halalkalibacterium halodurans [Oehlenschlaeger 2015]

Enzyme: EC 3.5.4.30: dCTP deaminase (dUMP-forming).
Class: Hydrolases > Acting on carbon-nitrogen bonds, other than peptide bonds > In cyclic amidines
Synonyms: DCD-DUT, DCD:DUT, dcdB, DCDDUT, dCTP deaminase-dUTP pyrophosphatase, dCTP deaminase-dUTPase, MJ0430
BRENDA pathways: pyrimidine metabolism
KEGG pathways: Pyrimidine metabolism
MetaCyc pathways: pyrimidine deoxyribonucleotides de novo biosynthesis IV
Protein:
- Escherichia coli [Johansson 2005]
- dcd (Q57872); Methanocaldococcus jannaschii, Methanocaldococcus jannaschii DSM 2661 [Li 2003, Huffman 2003, Siggaard 2009, Johansson 2003]
- dcd (Q9KFV3); Halalkalibacterium halodurans, Halalkalibacterium halodurans C-125 [Oehlenschlaeger 2015]
Names used:
- DCD:DUT (bifunctional enzyme with dCTP deaminase and dUTPase activities); Halalkalibacterium halodurans [Oehlenschlaeger 2015]
- dcdB; Halalkalibacterium halodurans [Oehlenschlaeger 2015]
- DCDDUT; Methanocaldococcus jannaschii [Johansson 2003]
- dCTP deaminase-dUTPase; Methanocaldococcus jannaschii [Johansson 2003]
- dCTP deaminase-dUTPase (bifunctional enzyme); Methanocaldococcus jannaschii [Siggaard 2009]
- MJ0430 (locus name); Methanocaldococcus jannaschii [Johansson 2003]

References:
[Li 2003] Li, H.; Xu, H.; Graham, D.E.; White, R.H. The Methanococcus jannaschii dCTP deaminase is a bifunctional deaminase and diphosphatase (2003), J. Biol. Chem., 278, 11100-11106.
[Huffman 2003] Huffman, J.L.; Li, H.; White, R.H.; Tainer, J.A. Structural basis for recognition and catalysis by the bifunctional dCTP deaminase and dUTPase from Methanococcus jannaschii (2003), J. Mol. Biol., 331, 885-896.
[Johansson 2005] Johansson, E.; Fan?, M.; Bynck, J.H.; Neuhard, J.; Larsen, S.; Sigurskjold, B.W.; Christensen, U.; Willemoes, M. Structures of dCTP deaminase from Escherichia coli with bound substrate and product: reaction mechanism and determinants of mono- and bifunctionality for a family of enzymes (2005), J. Biol. Chem., 280, 3051-3059.
[Siggaard 2009] Siggaard, J.H.; Johansson, E.; Vognsen, T.; Helt, S.S.; Harris, P.; Larsen, S.; Willemoes, M. Concerted bifunctionality of the dCTP deaminase-dUTPase from Methanocaldococcus jannaschii: a structural and pre-steady state kinetic analysis (2009), Arch. Biochem. Biophys., 490, 42-49.
[Johansson 2003] Johansson, E.; Bjornberg, O.; Nyman, P.O.; Larsen, S. Structure of the bifunctional dCTP deaminase-dUTPase from Methanocaldococcus jannaschii and its relation to other homotrimeric dUTPases (2003), J. Biol. Chem., 278, 27916-27922.
[Oehlenschlaeger 2015] Oehlenschlaeger, C.B.; L?vgreen, M.N.; Reinauer, E.; Lehtinen, E.; Pind, M.L.; Harris, P.; Martinussen, J.; Willemoes, M. Bacillus halodurans strain C125 encodes and synthesizes enzymes from both known pathways to form dump directly from cytosine deoxyribonucleotides (2015), Appl. Environ. Microbiol., 81, 3395-3404.